Relations of Homo sapiens PALLD in Comparative Toxicogenomics Database, through Pathway Commons
Pathway Commons computed the links between genes from records about chemicals. Many just mean that two genes share a chemical or a treatment in the cited papers.

PALLD has its expression controlled by FGF2 [PMID 37664457]; NOG [PMID 27188386]; TGFB1 [PMID 30165855].
PALLD is affected by 17beta-estradiol [PMID 14699072, 19167446, 20106945, 21632981, 22574217, 30165855 and 1 more]; 17beta-hydroxy-5alpha-androstan-3-one [PMID 29581250]; 2,3,7,8-tetrachlorodibenzodioxine [PMID 19770486, 23238561, 26238291]; 5-aza-2'-deoxycytidine [PMID 23300844]; Bisphenol B [PMID 34186270]; CGP 52608 [PMID 28238834]; Copper [PMID 20971185]; FR900359 [PMID 37730182]; N(alpha)-methyl-L-tryptophan [PMID 31054353]; Selenium [PMID 19244175]; Silver [PMID 26014281]; aflatoxin B1 [PMID 20106945, 21632981, 21641981, 27153756]; all-trans-retinoic acid [PMID 16054129, 21934132, 23724009, 23830798, 33167477]; aristolochic acid A [PMID 33212167]; azathioprine [PMID 22623647]; benzo[a]pyrene [PMID 20106945, 21632981, 21871943, 22316170, 26238291, 27901495 and 2 more]; benzo[a]pyrene diol epoxide I [PMID 19150397]; bisphenol A [PMID 30903817, 31601247, 37567409]; bisphenol F [PMID 34186270]; bortezomib [PMID 20977926]; calcitriol [PMID 16002434]; cannabidiol [PMID 33244087]; chloropicrin [PMID 26352163]; cisplatin [PMID 23300844]; copper(II) chloride [PMID 17211630].
PALLD is affected by copper(II) sulfate [PMID 19549813]; coumarin [PMID 35688186]; cyclosporin A [PMID 19770486, 20106945, 21632981, 25562108]; dexamethasone [PMID 25047013]; dorsomorphin [PMID 27188386]; entinostat [PMID 26272509, 27188386]; fulvestrant [PMID 31601247]; hydrogen peroxide [PMID 23410634]; leflunomide [PMID 28988120]; menadione [PMID 23410634]; mercury dibromide [PMID 26272509, 27188386]; methotrexate [PMID 24449571]; methyl methanesulfonate [PMID 23649840]; methylarsonous acid [PMID 24625837]; methylmercury chloride [PMID 23179753, 26272509, 27188386, 28001369]; naphthoquinone [PMID 23811387]; nickel sulfate [PMID 22714537]; p-chloromercuribenzoic acid [PMID 26272509, 27188386]; phenylmercury acetate [PMID 26272509, 27188386]; piroxicam [PMID 21858171]; potassium chromate [PMID 22714537]; propanal [PMID 26079696]; quercetin [PMID 21632981]; quinolin-8-ol [PMID 21632981]; raloxifene hydrochloride [PMID 14699072].
PALLD is affected by ribonucleotide; sodium arsenite [PMID 34032870]; sunitinib [PMID 31533062]; tamoxifen [PMID 14699072]; tebuconazole [PMID 30458266]; tert-butyl hydroperoxide [PMID 23410634]; testosterone enanthate [PMID 17440010]; tetrahydropalmatine [PMID 20109541]; torcetrapib [PMID 23228038]; trichloroethene [PMID 26018768]; trichostatin A [PMID 26272509, 27188386, 28542535]; valproic acid [PMID 19101580, 23179753, 25064622, 25979313, 27188386, 29154799]; vorinostat [PMID 27188386].
PALLD is in a complex with RORA.